Pazufloxacin
KEGG drug group DG00629

Class:
- Antibacterial
- DG01550  Quinolone
- DG01549  Fluoroquinolone
- Metabolizing enzyme inhibitor
- DG01634  CYP1A2 inhibitor

Members:
- D01153  Pazufloxacin (JAN/INN)
- D05382  Pazufloxacin mesilate (JP19)  <JP>

Comment:
- ATC code: J01MA18
